Norfenfluramine
Homo sapiens, Comparative Toxicogenomics Database, MeSH D009642

Norfenfluramine binds to protein:
- HTR2A, HTR2C (PMID 10617681)

Interactions in context:
- Norfenfluramine binds to and results in increased activity of HTR2B protein (PMID 10617681, 11104741)
